Pathway figure: Liganded T3 receptor B2 inhibits the positive feedback autoregulation of the gene for GATA2, a transcription factor critical for thyrotropin production
Paper: Liganded T3 receptor β2 inhibits the positive feedback autoregulation of the gene for GATA2, a transcription factor critical for thyrotropin production. Naoko Hirahara, et al. PLoS One. 2020;15(1):e0227646. PMC6961892, F7
Possible Homo sapiens genes, matched automatically to the figure's text: TRH, TSHB, CGA, GATA2, MSX1, SF1, PITX1

Caption: To simplify, only one GATA-RE is illustrated in the 5’ region of the GATA2 gene. In a TRH-dependent manner, TRH-R stimulates the transcriptional activity of GATA2 via the PKC pathway. In contrast, TRβ2 associates with the Zn-finger region of GATA2 via protein-protein interaction, resulting in the T3-dependent interference of GATA2-dependent transactivation (tethering mechanism). Our study suggests that liganded TRβ2 inhibits not only the transcription of the TSHβ and CGA genes but also the positive feedback autoregulation of the GATA2 gene. Thus, there are the intracellular cascades of T3-dependent negative regulation between GATA2 and TSHβ/CGA. Reduction of GATA2 protein expression by T3 appears to occur at transcriptional level and is independent from the ubiquitin-proteasome system. T3 also causes TSHβ mRNA to be unstable. D2, type 2 deiodinase (the major deiodinase in thyrotroph). SR, suppressor region (see main text). In addition to GATA2, the CGA promoter is regulated by multiple transcription factors including Msx1, SF-1, Lhx3a, cAMP response element binding protein (CREB) and Ptx1 [].
